Reaction: S-Adenosyl-L-methionine + Squalene <-> S-Adenosyl-L-homocysteine + 3,22-Dimethyl-1,2,23,24-tetradehydro-2,3,22,23-tetrahydrosqualene (SABIO-RK)

Botryococcus braunii: squalene methyltransferase (EC 2.1.1.262), TMT-1 (H2E7T5). Source: Functional identification of triterpene methyltransferases from Botryococcus braunii race B (PMID 22241476).
  Squalene + S-Adenosyl-L-methionine => 3,22-Dimethyl-1,2,23,24-tetradehydro-2,3,22,23-tetrahydrosqualene + S-Adenosyl-L-homocysteine; rate law Michaelis-Menten; recombinant; pH 7.5, 37 °C; concentration(unknown compound) 0.02 mg/ml, Km(Squalene) 3.31e-05 M, Vmax 1.111e-07 mol s^-1 g^-1, concentration(Squalene) 0 to 0.00025 M
Botryococcus braunii: squalene methyltransferase (EC 2.1.1.262), TMT-2 (H2E7T6). Source: Functional identification of triterpene methyltransferases from Botryococcus braunii race B (PMID 22241476).
  S-Adenosyl-L-methionine + Squalene => S-Adenosyl-L-homocysteine + 3,22-Dimethyl-1,2,23,24-tetradehydro-2,3,22,23-tetrahydrosqualene; rate law Michaelis-Menten; recombinant; pH 7.5, 37 °C; concentration(unknown compound) 0.02 mg/ml, concentration(Squalene) 0 to 0.00025 M, Km(Squalene) 2.25e-05 M, Vmax 2.083e-07 mol s^-1 g^-1